Relations of Homo sapiens SCAI in Comparative Toxicogenomics Database, through Pathway Commons
Pathway Commons computed the links between genes from records about chemicals. Many just mean that two genes share a chemical or a treatment in the cited papers.

SCAI has its expression controlled by NOG [PMID 27188386].
SCAI has its state changed by AQP7 [PMID 11972053, 32406909]; AQP9 [PMID 11972053, 19341753, 32406909]; AS3MT [PMID 28537708, 32406909]; CTSL [PMID 23968587, 32406909]; GSTO1 [PMID 16930657, 32406909]; PNP [PMID 12928150, 19248796, 32406909]; SLCO1B1 [PMID 16479312, 32406909].
SCAI is affected by (-)-epigallocatechin 3-gallate [PMID 22079256]; N(alpha)-methyl-L-tryptophan [PMID 31054353]; Resveratrol [PMID 23557933]; aflatoxin B1 [PMID 27153756, 30157460]; arsenite(3-) [PMID 32406909]; benzo[a]pyrene [PMID 27901495]; benzo[a]pyrene diol epoxide I [PMID 20382639]; butanal [PMID 26079696]; cadmium atom [PMID 35301059]; cadmium dichloride [PMID 26472689]; cyclosporin A [PMID 25562108]; dorsomorphin [PMID 27188386]; doxorubicin [PMID 29803840]; ethyl methanesulfonate [PMID 23649840]; irinotecan [PMID 18927307]; methyl methanesulfonate [PMID 23649840, 26011545]; potassium chromate [PMID 22079256]; torcetrapib [PMID 23228038]; valproic acid [PMID 23179753, 24383497, 25979313, 26272509, 27188386, 28001369 and 1 more].
SCAI is in a complex with G3BP1.